N4bp1: innate immunity interactions
Curated in InnateDB. Organism: Mus musculus.

- N4bp1 interacts with Irf8 (physical association; N4bp1 dna). chromatin immunoprecipitation array, macrophage, ascites, PMID 21731497